Glutathione Metabolism in Homo sapiens
Subsystem of Chang2010_Reduced_Kidney_FBA (BioModels MODEL1011080004), a genome-scale metabolic model of Homo sapiens. It holds 2 reactions and 5 genes.

1. glutathioneperidoxase (GTHP)
   2 Reduced glutathione + Hydrogen peroxide <-> Oxidized glutathione + 2 H2O  (cytoplasm)
   Genes: (PRDX2) or (PRDX1) or (GPX1) or (PRDX1) or (GPX1) or (PRDX1) or (PRDX2) or (GPX4) or (PRDX2)

2. glutathioneperoxidase(e) (GTHPe), EC 1.11.1.9
   2 Reduced glutathione + Hydrogen peroxide <-> Oxidized glutathione + 2 H2O  (extracellular)
   Genes: GPX3

Genes: PRDX2, PRDX1, GPX1, GPX4, GPX3